PCBD1 (pterin-4 alpha-carbinolamine dehydratase/dimerization cofactor of hepatocyte nuclear factor 1 alpha)
Signalling relations curated in SPIKE. Organism: Homo sapiens.

- Interacts with: NUDT18 (Y2H) [PMID 16189514, 17145710]; HNF1B [PMID 1465414, 8444860, 18418350]; NTAQ1 (Y2H) [PMID 16189514, 17145710]; PCBD1 (Y2H) [PMID 16189514]; PCBD1 (Y2H) [PMID 16189514]; EPB41 (Y2H) [PMID 17145710, 17353931]; LNX1 (IP) [PMID 16189514, 16713569]; GORASP2 (IP) [PMID 16189514, 16713569]; FXR2 (IP) [PMID 16189514, 16713569]; HNF1A (Y2H) [PMID 17145710, 17353931]; DVL2 (IP) [PMID 16189514, 16713569]; DYRK1B (IP) [PMID 16189514]; NIF3L1 (IP) [PMID 16189514, 16713569]